A compound

Properties:
- Formula: C42H66O18
- Exact mass: 858.4249
- Mol weight: 858.96

This compound is Cerberoside.
KEGG compound C12091

Cross-references:
- CAS: 11005-70-2
- PubChem: 14240
- ChEBI: 27511
- KNApSAcK: C00003610
- J-GLOBAL: J9.805A
